A compound

Properties:
* Formula: C17H14O8
* Exact mass: 346.0689
* Mol weight: 346.29

Classification:
* Lipids > PK  Polyketides > PK12 Flavonoids > PK1211 Flavones and Flavonols

This compound is Eupatolitin.
KEGG compound C17788

Cross-references:
* CAS: 29536-44-5
* PubChem: 96024107
* ChEBI: 81340
* LIPIDMAPS: LMPK12112994
* KNApSAcK: C00004688
* J-GLOBAL: J94.544G
